7,8-dihydroneopterin triphosphate biosynthesis in Burkholderia ambifaria (strain ATCC BAA-244 / DSM 16087 / CCUG 44356 / LMG 19182 / AMMD) (Burkholderia cepacia (strain AMMD))

Class: Cofactor biosynthesis

Sub-pathway: 7,8-dihydroneopterin triphosphate from GTP
Step 1 of 1: GTP cyclohydrolase FolE2, gene folE2 (Bamb_3251), UniProt Q0BAL7, EC 3.5.4.16
  GTP + H2O = 7,8-dihydroneopterin 3'-triphosphate + formate + H(+) [RHEA:17473]
  Evidence for the pathway: by sequence model
